CELF6 (Homo sapiens): relations recorded in Comparative Toxicogenomics Database

CELF6 is affected by Aflatoxin B2 alpha [PMID 30157460]; N(alpha)-methyl-L-tryptophan [PMID 31054353]; aflatoxin B1 [PMID 27153756]; amiodarone [PMID 19774075]; benzo[a]pyrene [PMID 27901495]; bisphenol A [PMID 31601247]; cadmium dichloride [PMID 26472689]; cisplatin [PMID 27392435]; copper(II) sulfate [PMID 19549813]; cyclosporin A [PMID 20106945]; diazinon [PMID 22964155]; disodium selenite [PMID 18175754]; fulvestrant [PMID 31601247]; gold molecular entity [PMID 34973136]; leflunomide [PMID 28988120]; naphthoquinone [PMID 23811387]; nickel atom [PMID 24768652, 25583101]; niclosamide [PMID 36318118]; sodium dodecyl sulfate [PMID 31734321]; valproic acid [PMID 23527032, 25979313]; vorinostat [PMID 27188386].